Erb-associated signaling pathways
BowTieBuilder: modeling signal transduction pathways. Jochen Supper, et al. BMC Syst Biol. 2009;3:67-67. PMC2712453, F5

Erb-associated signaling pathways. Erb signal transduction pathway inferred with BowTieBuilder. Membrane-bound proteins are depicted at the top, TFs are depicted at the bottom, and the inferred proteins are depicted in between. The core proteins are embedded in a gray box, in which their bow tie score is provided. For the inferred Erb pathway, however, no core element could be determined. The recall and precision values are given in Table 1.

Possible Homo sapiens genes, matched automatically to the figure's text: BCR, MTOR, BAD, PC
